MNXR190896: DCTP:uridine 5'-phosphotransferase

Reaction: uridine + dCTP = UMP + H(+) + dCDP
Mass and charge balanced.
Compounds:
- uridine (MNXM1103104; chebi:16704), C9H12N2O6, charge 0, SMILES O=C1C=CN([C@@H]2O[C@H](CO)[C@@H](O)[C@H]2O)C(=O)N1
- dCTP (MNXM360; chebi:61481), C9H12N3O13P3, charge -4, SMILES NC1=NC(=O)N([C@H]2C[C@H](O)[C@@H](COP(=O)([O-])OP(=O)([O-])OP(=O)([O-])[O-])O2)C=C1
- UMP (MNXM1104823; chebi:57865), C9H11N2O9P, charge -2, SMILES O=C1C=CN([C@@H]2O[C@H](COP(=O)([O-])[O-])[C@@H](O)[C@H]2O)C(=O)N1
- H(+) (MNXM1; mnx:PROTON), H, charge 1, SMILES [H+]
- dCDP (MNXM411; chebi:58593), C9H12N3O10P2, charge -3, SMILES NC1=NC(=O)N([C@H]2C[C@H](O)[C@@H](COP(=O)([O-])OP(=O)([O-])[O-])O2)C=C1
EC numbers: 2.7.1.48 (uridine/cytidine kinase)

The same reaction in each source database:
- BiGG DCTUP (DCTP:uridine 5'-phosphotransferase): DCDP C9H12N3O10P2 + H+ + UMP C9H11N2O9P = DCTP C9H12N3O13P3 + Uridine
- BiGG UDCTPP (DCTP uridine 5'-phosphotransferase): DCDP C9H12N3O10P2 + UMP C9H11N2O9P = DCTP C9H12N3O13P3 + Uridine
- ModelSEED rxn01674 (dCTP:uridine 5'-phosphotransferase; R02327): Uridine + dCTP = H+ + UMP + dCDP
- VMH URIK5: dCTP + Uridine => h + UMP + dCDP
